A compound

Properties
Formula: C21H23O10SR

Reactions
Propanoyl-CoA + 9 Malonyl-CoA + Acyl-carrier protein <=> this compound + 9 CO2 + 9 CoA (R06644, EC 2.3.1.-)
this compound <=> 7,9,12-Decaketide intermediate 4 (R09261)

Pathways
Biosynthesis of type II polyketide backbone (map01056)
Biosynthesis of secondary metabolites (map01110)

Classification
Lipids > FA  Fatty acyls > FA07 Fatty esters > FA0706 Fatty acyl ACPs

The compound described above: 3,5,7,9,11,13,15,17,19-Nonaoxo-henicosanoyl-[acp]
KEGG compound C12355

Comment
Generic compound in reaction hierarchy

Cross-references
PubChem: 582745
ChEBI: 31096
LIPIDMAPS: LMFA07060028
